NAD+ synthase (EC 6.3.1.5): catalytic mechanism

NAD+ is involved electron transport and redox reactions and in DNA ligation and protein ADP-ribosylation. In yeast and most other organisms, NAD is generated through the de novo pathway and the salvage pathway. In the de novo pathway, quinolinic acid is converted to nicotinic acid mononucleotide (NaMN). In the salvage pathway, NaMN is generated by recycling of nicotinamide. Both pathways converge on NaMN, which is then converted into deamido-NAD+. Subsequently, deamido-NAD+ is converted to NAD+ by NAD+ synthetase. This entry represents NH(3)-dependent NAD(+) synthetases from prokaryotes.
Reference protein: NH(3)-dependent NAD(+) synthetase, nadE (P08164) of Bacillus subtilis (strain 168)
Reaction: ammonium (CHEBI:28938) + ATP(4-) (CHEBI:30616) + deamido-NAD(2-) (CHEBI:58437) => adenosine 5'-monophosphate(2-) (CHEBI:456215) + diphosphate(3-) (CHEBI:33019) + hydron (CHEBI:15378) + NAD(1-) (CHEBI:57540)

Mechanism proposal 1 (rating 3 of 3): There is no direct involvement in this mechanism by any amino acid residues in the active site. The carboxylate group of the deamino-NAD acts as a nucleophile and attacks the gamma-phosphate of the ATP in a substitution reaction, liberating pyrophosphate. The carbonyl group of the phosphorylated substrate accepts a proton from the ammonium ion, thus increasing the electrophilicity of the carbon atom. Water deprotonates the ammonia molecule, which then acts as a nucleophile and attacks the carboxyl carbon of the phosphorylated intermediate in a substitution reaction, liberating AMP. A second water molecule deprotonates the alcohol group formed in the previous step, regenerating the carbonyl group.
Step 1. Carboxylate group of the deamino-NAD acts as a nucleophile and attacks the gamma-phosphate of the ATP in a substitution reaction, liberating pyrophosphate. The two Mg(II) ions stabilise the intermediates formed
Step 2. The carbonyl group of the phosphorylated substrate accepts a proton from the ammonium ion, thus increasing the electrophilicity of the carbon atom.
Step 3. Water deprotonates the ammonia molecule, which then acts as a nucleophile and attacks the carboxyl carbon of the phosphorylated intermediate in a substitution reaction, liberating AMP.
Step 4. A second water molecule deprotonates the alcohol group formed in the previous step, regenerating the carbonyl group.
Chemical components: intermediate terminated, overall product formed, bimolecular nucleophilic substitution, overall reactant used, intermediate formation, proton transfer
References: A novel deamido-NAD+-binding site revealed by the trapped NAD-adenylate intermediate in the NAD+ synthetase structure (PMID:9753692); NH3-dependent NAD+ synthetase from Bacillus subtilis at 1 A resolution. (PMID:12077433); Stabilization of active-site loops in NH3-dependent NAD+synthetase fromBacillus subtilis (PMID:11375500); Glutamine versus ammonia utilization in the NAD synthetase family. (PMID:22720044)

Catalytic residues:
- Asp51 (Asp50 in PDB 1kqp chain A, CATH 3.40.50.620): metal ligand
- Glu163 (Glu162 in PDB 1kqp chain A, CATH 3.40.50.620): metal ligand
